An enzyme

## Reaction
- ATP + H2O + a kinesin associated with a microtubule at position n = ADP + phosphate + a kinesin associated with a microtubule at position n-1 (toward the minus end)

## Substrates
- ATP; H2O; kinesin associated with a microtubule at position n

## Products
- ADP; phosphate; kinesin associated with a microtubule at position n-1 (toward the minus end)

Name of this enzyme: minus-end-directed kinesin ATPase
EC 5.6.1.4
Class: Isomerases > Isomerases altering macromolecular conformation > Enzymes altering polypeptide conformation or assembly
Systematic name: kinesin ATP phosphohydrolase (minus-end-directed)
Also called: non-claret disjunctional; ncd (gene name)

## Comment
- Kinesins are a family of motor proteins that move unidirectionally along microtubules as they hydrolyse ATP and are involved in organelle movement. This enzyme is similar to EC 5.6.1.3, plus-end-directed kinesin ATPase, but the organization of the different domains differs, resulting in movement in the opposite direction along the microtubules.

## Orthologs
- kinesin family member C1 (minus-end-directed kinesin ATPase) (KIFC1, ncd, K10405): human KIFC1; budding yeast KAR3; Arabidopsis ATK5, ATK1, ATK2, ATK3

## History
- EC 5.6.1.4 created 2000 as 3.6.4.5, transferred 2018 to EC 5.6.1.4

## References
- McDonald HB et al. The kinesin-like ncd protein of Drosophila is a minus end-directed microtubule motor. Cell 63:1159-65 (1990) PMID:2261638
- Chandra R et al. Structural and functional domains of the Drosophila ncd microtubule motor protein. J Biol Chem 268:9005-13 (1993) PMID:8473343
- Lockhart A and Cross RA. Origins of reversed directionality in the ncd molecular motor. EMBO J 13:751-7 (1994) PMID:8112290
- Henningsen U and Schliwa M. Reversal in the direction of movement of a molecular motor. Nature 389:93-6 (1997) PMID:9288974
- Sablin EP et al. Direction determination in the minus-end-directed kinesin motor ncd. Nature 395:813-6 (1998) PMID:9796817
